RHEA:82983: an N(4)-{alpha-Neu5Ac-(2->6)-beta-D-Gal-(1->4)-beta-D-GlcNAc-(1->2)-alpha-D-Man-(1->3)-[beta-D-Gal-(1->4)-6-O-sulfo-beta-D-GlcNAc-(1->3)-beta-D-Gal-(1->4)-beta-D-GlcNAc-(1->3)-beta-D-Gal-(1->4)-beta-D-GlcNAc-(1->2)-alpha-D-Man-(1->6)]-beta-D-Man-(1->4)-beta-D-GlcNAc-(1->4)-beta-D-GlcNAc}-L-asparaginyl-[protein] + CMP-N-acetyl-beta-neuraminate = an N(4)-{alpha-Neu5Ac-(2->6)-beta-D-Gal-(1->4)-beta-D-GlcNAc-(1->2)-alpha-D-Man-(1->3)-[alpha-Neu5Ac-(2->6)-beta-D-Gal-(1->4)-6-O-sulfo-beta-D-GlcNAc-(1->3)-beta-D-Gal-(1->4)-beta-D-GlcNAc-(1->3)-beta-D-Gal-(1->4)-beta-D-GlcNAc-(1->2)-alpha-D-Man-(1->6)]-beta-D-Man-(1->4)-beta-D-GlcNAc-(1->4)-beta-D-GlcNAc}-L-asparaginyl-[protein] + CMP + H(+)

Left side:
- an N(4)-{alpha-Neu5Ac-(2->6)-beta-D-Gal-(1->4)-beta-D-GlcNAc-(1->2)-alpha-D-Man-(1->3)-[beta-D-Gal-(1->4)-6-O-sulfo-beta-D-GlcNAc-(1->3)-beta-D-Gal-(1->4)-beta-D-GlcNAc-(1->3)-beta-D-Gal-(1->4)-beta-D-GlcNAc-(1->2)-alpha-D-Man-(1->6)]-beta-D-Man-(1->4)-beta-D-GlcNAc-(1->4)-beta-D-GlcNAc}-L-asparaginyl-[protein]: GENERIC:20033; reactive part an N(4)-{alpha-Neu5Ac-(2->6)-beta-D-Gal-(1->4)-beta-D-GlcNAc-(1->2)-alpha-D-Man-(1->3)-[beta-D-Gal-(1->4)-6-O-sulfo-beta-D-GlcNAc-(1->3)-beta-D-Gal-(1->4)-beta-D-GlcNAc-(1->3)-beta-D-Gal-(1->4)-beta-D-GlcNAc-(1->2)-alpha-D-Man-(1->6)]-beta-D-Man-(1->4)-beta-D-GlcNAc-(1->4)-beta-D-GlcNAc}-L-Asn residue (CHEBI:232689)
- CMP-N-acetyl-beta-neuraminate [CMP-N-acetyl-β-neuraminate(2−)]: CHEBI:57812; formula C20H29N4O16P, charge -2; SMILES CC(=O)N[C@H]1[C@H]([C@H](O)[C@H](O)CO)O[C@](OP(=O)([O-])OC[C@H]2O[C@@H](n3ccc(N)nc3=O)[C@H](O)[C@@H]2O)(C(=O)[O-])C[C@@H]1O
Right side:
- an N(4)-{alpha-Neu5Ac-(2->6)-beta-D-Gal-(1->4)-beta-D-GlcNAc-(1->2)-alpha-D-Man-(1->3)-[alpha-Neu5Ac-(2->6)-beta-D-Gal-(1->4)-6-O-sulfo-beta-D-GlcNAc-(1->3)-beta-D-Gal-(1->4)-beta-D-GlcNAc-(1->3)-beta-D-Gal-(1->4)-beta-D-GlcNAc-(1->2)-alpha-D-Man-(1->6)]-beta-D-Man-(1->4)-beta-D-GlcNAc-(1->4)-beta-D-GlcNAc}-L-asparaginyl-[protein]: GENERIC:20034; reactive part an N(4)-{alpha-Neu5Ac-(2->6)-beta-D-Gal-(1->4)-beta-D-GlcNAc-(1->2)-alpha-D-Man-(1->3)-[alpha-Neu5Ac-(2->6)-beta-D-Gal-(1->4)-6-O-sulfo-beta-D-GlcNAc-(1->3)-beta-D-Gal-(1->4)-beta-D-GlcNAc-(1->3)-beta-D-Gal-(1->4)-beta-D-GlcNAc-(1->2)-alpha-D-Man-(1->6)]-beta-D-Man-(1->4)-beta-D-GlcNAc-(1->4)-beta-D-GlcNAc}-L-Asn residue (CHEBI:232690)
- CMP [cytidine 5'-monophosphate(2−)]: CHEBI:60377; formula C9H12N3O8P, charge -2; SMILES Nc1ccn([C@@H]2O[C@H](COP(=O)([O-])[O-])[C@@H](O)[C@H]2O)c(=O)n1
- H(+) [hydron]: CHEBI:15378; formula H, charge 1; SMILES [H+]
Reaction SMILES (left to right): *N[C@@H](CC(=O)N[C@@H]1O[C@H](CO)[C@@H](O[C@@H]2O[C@H](CO)[C@@H](O[C@@H]3O[C@H](CO[C@H]4O[C@H](CO)[C@@H](O)[C@H](O)[C@@H]4O[C@@H]4O[C@H](CO)[C@@H](O[C@@H]5O[C@H](CO)[C@H](O)[C@H](O[C@@H]6O[C@H](CO)[C@@H](O[C@@H]7O[C@H](CO)[C@H](O)[C@H](O[C@@H]8O[C@H](COS(=O)(=O)[O-])[C@@H](O[C@@H]9O[C@H](CO)[C@H](O)[C@H](O)[C@H]9O)[C@H](O)[C@H]8NC(C)=O)[C@H]7O)[C@H](O)[C@H]6NC(C)=O)[C@H]5O)[C@H](O)[C@H]4NC(C)=O)[C@@H](O)[C@H](O[C@H]4O[C@H](CO)[C@@H](O)[C@H](O)[C@@H]4O[C@@H]4O[C@H](CO)[C@@H](O[C@@H]5O[C@H](CO[C@]6(C(=O)[O-])C[C@H](O)[C@@H](NC(C)=O)[C@]([H])([C@H](O)[C@H](O)CO)O6)[C@H](O)[C@H](O)[C@H]5O)[C@H](O)[C@H]4NC(C)=O)[C@@H]3O)[C@H](O)[C@H]2NC(C)=O)[C@H](O)[C@H]1NC(C)=O)C(*)=O.[H][C@@]1([C@H](O)[C@H](O)CO)O[C@](OP(=O)([O-])OC[C@H]2O[C@@H](N3C=CC(N)=NC3=O)[C@H](O)[C@@H]2O)(C(=O)[O-])C[C@H](O)[C@H]1NC(C)=O>>*N[C@@H](CC(=O)N[C@@H]1O[C@H](CO)[C@@H](O[C@@H]2O[C@H](CO)[C@@H](O[C@@H]3O[C@H](CO[C@H]4O[C@H](CO)[C@@H](O)[C@H](O)[C@@H]4O[C@@H]4O[C@H](CO)[C@@H](O[C@@H]5O[C@H](CO)[C@H](O)[C@H](O[C@@H]6O[C@H](CO)[C@@H](O[C@@H]7O[C@H](CO)[C@H](O)[C@H](O[C@@H]8O[C@H](COS(=O)(=O)[O-])[C@@H](O[C@@H]9O[C@H](CO[C@]%10(C(=O)[O-])C[C@H](O)[C@@H](NC(C)=O)[C@]([H])([C@H](O)[C@H](O)CO)O%10)[C@H](O)[C@H](O)[C@H]9O)[C@H](O)[C@H]8NC(C)=O)[C@H]7O)[C@H](O)[C@H]6NC(C)=O)[C@H]5O)[C@H](O)[C@H]4NC(C)=O)[C@@H](O)[C@H](O[C@H]4O[C@H](CO)[C@@H](O)[C@H](O)[C@@H]4O[C@@H]4O[C@H](CO)[C@@H](O[C@@H]5O[C@H](CO[C@]6(C(=O)[O-])C[C@H](O)[C@@H](NC(C)=O)[C@]([H])([C@H](O)[C@H](O)CO)O6)[C@H](O)[C@H](O)[C@H]5O)[C@H](O)[C@H]4NC(C)=O)[C@@H]3O)[C@H](O)[C@H]2NC(C)=O)[C@H](O)[C@H]1NC(C)=O)C(*)=O.NC1=NC(=O)N([C@@H]2O[C@H](COP(=O)([O-])[O-])[C@@H](O)[C@H]2O)C=C1.[H+]
Status: approved, chemically balanced.
Gene Ontology function: GO:0003835 beta-galactoside alpha-2,6-sialyltransferase activity
Specific form of: a beta-D-galactosyl-(1->4)-N-acetyl-beta-D-6-sulfooxy-glucosaminyl derivative + CMP-N-acetyl-beta-neuraminate = an alpha-Neu5Ac-(2->6)-beta-D-Gal-(1->4)-beta-D-GlcNAc6S derivative + CMP + H(+) (RHEA:82903)

Literature: PMID:38034954
